4-Nitrophenyl phosphate (cpd02135) in ModelSEED biochemistry

formula C6H4NO6P, charge -2, mass 218.0; SMILES O=[N+]([O-])c1ccc(OP(=O)([O-])[O-])cc1; InChIKey XZKIHKMTEMTJQX-UHFFFAOYSA-L

Synonyms: 4-nitrophenyl phosphate dianion; p-nitrophenyl phosphate; NO2-phen-P; Para-Nitrophenylphosphate; mono(4-nitrophenyl)phosphate dianion; mono(4-nitrophenyl)phosphate(2-); mono(p-nitrophenyl)phosphate; mono(p-nitrophenyl)phosphate dianion

KEGG C03360; MetaCyc CPD-194; ChEBI 61146

Formed in:
- H2O + Bis-4-nitrophenyl phosphate => H+ + PNP + 4-Nitrophenyl phosphate (rxn25985)
Consumed in:
- H2O + 4-Nitrophenyl phosphate => Phosphate + PNP (rxn02166, EC 3.1.3.1, 3.1.3.2)